Source: MiMeDB, the Microbial Metabolites Database

## Reactions (main precursor => main product)
4-Amino-4-deoxy-alpha-L-arabinopyranosyl di-trans,octa-cis-undecaprenyl phosphate => L-Ara4N-modified KDO2-Lipid A; enzyme: Undecaprenyl phosphate-alpha-4-amino-4-deoxy-L-arabinose arabinosyl transferase; found in 1 microbe; source PathBank

Reaction type: Transfer of the L-Ara4N moiety